Organism: Schizosaccharomyces pombe 972h-

Components:
1. swd1 (Set1 complex component swd1, UniProt O42858)
2. swd3 (Set1 complex component swd3, UniProt O43017)
3. ash2 (Set1 complex component ash2, UniProt O60070)
4. swd2 (Set1 complex component swd2, UniProt O60137)
5. spp1 (Set1 complex component spp1, UniProt O74508)
6. sdc1 (Set1 complex component sdc1, UniProt O74861)
7. shg1 (Set1 complex component shg1, UniProt Q10321)
8. set1 (Histone-lysine N-methyltransferase, H3 lysine-4 specific, UniProt Q9Y7R4)

EC: 2.1.1.354
Rhea reactions: RHEA:60260
Evidence: biological system reconstruction evidence based on inference from background scientific knowledge used in manual assertion (ECO:0005547)
References: PMID 38181050, PMID 25356590

Complex: COMPASS complex
Complex Portal accession: CPX-10325
Also called: Complex Associated with Set1; Set1-associated complex

Histone methyltransferase that catalyzes methylation of Lys-4 of histone H3 and thus controls the silencing of telomeric regions. Recruited to the 5' transcriptional start site of actively transcribed genes and associates with transcription elongation machinery responsible for mono-, di- and tri-methylation on H3K4.

Gene Ontology: subtelomeric heterochromatin formation (GO:0031509); nucleus (GO:0005634); histone H3K4 methyltransferase activity (GO:0042800); Set1C/COMPASS complex (GO:0048188)